PhnF regulon
Laribacter hongkongensis HLHK9, RegPrecise 3

Biological process: Phosphonate utilization
Regulator family: GntR/Others
Regulator locus tag: LHK_01588
Regulog: PhnF - Various betaproteobacteria
Regulator type: Transcription factor
Regulation mode: repressor
Size: 9 genes in 2 operons
Method: comparative genomics reconstruction; positions are relative to the first gene's start codon

Regulated operons:
- phnG-phnH-phnI-phnJ-phnK-phnL-phnM. Site: TGGATACGTCTATACGTTTATA at -48 (score 6.2). Genes: phnG (LHK_01587): Methylphosphonate degradation complex, carbon-phosphorus lyase subunit PhnG; phnH (LHK_01586): Methylphosphonate degradation complex, carbon-phosphorus lyase subunit PhnH; phnI (LHK_01585): Methylphosphonate degradation complex, carbon-phosphorus lyase subunit PhnI; phnJ (LHK_01584): Methylphosphonate degradation complex, carbon-phosphorus lyase subunit PhnJ; phnK (LHK_01583): Methylphosphonate degradation complex, carbon-phosphorus lyase subunit PhnK; phnL (LHK_01582): Methylphosphonate degradation complex, carbon-phosphorus lyase subunit PhnL; phnM (LHK_01581): Alpha-D-ribose-1-methylphosphonate-5-triphosphate hydrolase.
- phnF-phnN. Site: TATAAACGTATAGACGTATCCA at -114 (score 6.2). Genes: phnF (LHK_01588): Transcriptional regulator for phosphonate utilization, GntR family; phnN (LHK_01589): Ribose 1,5-bisphosphokinase activity (phosphoribosyl diphosphate forming).
